PPP2R2D (protein phosphatase 2, regulatory subunit B, delta)
Signalling relations curated in SPIKE. Organism: Homo sapiens.

- Member of: PP2A-R (family)
- Upstream: MDM2 inhibits (-) PPP2R2D by ubiquitination [Shouse 2011, PMID 21460856]